iron metabolism in Escherichia coli CFT073
Subsystem of ic_1306, a genome-scale metabolic model of Escherichia coli CFT073. It holds 2 reactions and 2 genes.

1. Iron transporter
   Iron [extracellular space] <-> Iron [periplasm]
   Genes: C_RS11495 or C_RS11490

2. Iron transporter
   Iron [periplasm] <-> Iron [cytosol]
   Genes: C_RS11495 or C_RS11490

Genes: C_RS11495, C_RS11490